Organism: Mus musculus
Source: PhosphoSitePlus regulatory sites

Modified sites with a known effect (1):
- T154 phosphorylation: LRRLRPRtRKIKGVS | function: intracellular localization | note: translocation to S aureus phagosomes; essential for NADPH oxidase activity | PMID 20861461

Protein: Ncf4 (neutrophil cytosolic factor 4)
Protein type: Oxidoreductase
UniProt: P97369
